Caption: Dual-pathway model for regulation of LR growth and development by NO3−. Because the ANR1 gene is rapidly induced by NO3− (), the putative NO3− receptor and the mechanism for transcriptional activation of ANR1 are likely to be shared with other NO3−-inducible genes such as the NIA1 genes encoding NR (, ). We have tentatively placed ANR1 upstream of AXR4 in the signal transduction pathway. This arrangement makes a number of predictions that can be tested experimentally by using axr4 mutants () and ANR1 antisense lines (). Other genes implicated in controlling particular stages in LR initiation or development () are shown on the right. Broken arrows indicate signaling steps, solid arrows indicate transport or metabolic steps, and large open arrows indicate developmental steps.
Paper: Dual pathways for regulation of root branching by nitrate. Hanma Zhang, et al. Proc Natl Acad Sci U S A. 1999 May 25;96(11):6529-6534. PMC26916, F5
Pathway figure: Dual-pathway model for regulation of LR growth and development by NO3−
